Selenocysteinyl-tRNA(Sec) biosynthesis in Vibrio campbellii (strain ATCC BAA-1116)

Class: Aminoacyl-tRNA biosynthesis

Sub-pathway: L-seryl-tRNA(Sec) from L-serine and tRNA(Sec)
Step 1 of 1: Serine--tRNA ligase, gene serS (VIBHAR_01800), UniProt A7MSW8, EC 6.1.1.11
  tRNA(Ser) + L-serine + ATP = L-seryl-tRNA(Ser) + AMP + diphosphate + H(+) [RHEA:12292]
  tRNA(Sec) + L-serine + ATP = L-seryl-tRNA(Sec) + AMP + diphosphate + H(+) [RHEA:42580]
  Location: Cytoplasm
  Function: Catalyzes the attachment of serine to tRNA(Ser). Is also able to aminoacylate tRNA(Sec) with serine, to form the misacylated tRNA L-seryl-tRNA(Sec), which will be further converted into selenocysteinyl-tRNA(Sec).
  Evidence for the pathway: by sequence model
